MNXR206369: reaction in the MetaNetX namespace

Reaction: 1-phosphatidyl-1D-myo-inositol 3,4-bisphosphate(5-) (MNXM1564050) + H(+) (MNXM1) + ADP (MNXM40333) = 1-phosphatidyl-1D-myo-inositol 4-phosphate(3-) (MNXM1564052) + ATP (MNXM3)
Mass and charge balanced.

The same reaction in each source database:
- VMH PI4P3K: ATP + 1-phosphatidyl-1D-myo-inositol 4-phosphate(3-) => h + ADP + 1-phosphatidyl-1D-myo-inositol 3,4-bisphosphate(5-)
- VMH PI4P3Ker: ATP + 1-phosphatidyl-1D-myo-inositol 4-phosphate(3-) => ADP + h + 1-phosphatidyl-1D-myo-inositol 3,4-bisphosphate(5-)
- VMH PI4P3Kn: ATP + 1-phosphatidyl-1D-myo-inositol 4-phosphate(3-) => h + ADP + 1-phosphatidyl-1D-myo-inositol 3,4-bisphosphate(5-)
